myo-inositol biosynthesis

Source: MetaCyc pathway diagram

Processes:
1. D-glucopyranose 6-phosphate => Ins(3)P
   catalysed by: inositol-1-phosphate synthase (needs or is activated by Zn2+, Mn2+); inositol-3-phosphate synthase; myo-inositol-3-monophosphate synthase; Rv0046c; 1L-inositol 1-phosphate synthase (inhibited by NADH, 2-deoxyglucose 6-phosphate)
2. Ins(3)P + H2O => phosphate + myo-inositol
   catalysed by: Imp (needs or is activated by Mg2+) (inhibited by Li+); histidinol phosphate phosphatase [multifunctional]; inositol monopohsphatase (needs or is activated by Mg2+) (inhibited by Li+); inositol monophosphatase 1 (needs or is activated by Mg2+); L-galactose-1-phosphate phosphatase//inositol or phosphatidylinositol phosphatase; myo-inositol 1-phosphate monophosphatase / inositol-1(or 4)-monophosphatase; myo-inositol monophosphatase 2; inositol monophosphatase 3

Identifier: PWY-2301
